Organism: Cupriavidus taiwanensis
Source: RegPrecise 3
Regulator type: RNA regulatory element
Size: 3 genes in 1 operons
Method: comparative genomics reconstruction; positions are relative to the first gene's start codon

Regulated operons:
- ahcY-PF04020-metF. Element: ACTCCGAGGAGCGTT... at -211 (score 61.2). Genes: ahcY (RALTA_A0188): Adenosylhomocysteinase (EC 3.3.1.1); PF04020 (RALTA_A0189): Predicted membrane protein; metF (RALTA_A0190): 5,10-methylenetetrahydrofolate reductase (EC 1.5.1.20).

Regulon: SAH_riboswitch regulon
Biological process: Methionine metabolism
Effector: S-adenosylhomocysteine
Regulator family: RF01057
Regulog: SAH_riboswitch - Ralstonia
